Organism: Prochlorococcus marinus (strain MIT 9515)

Member: Acyl carrier protein, gene acpP (P9515_17961), UniProt A2BYZ2
  Location: Cytoplasm
  Function: Carrier of the growing fatty acid chain in fatty acid biosynthesis.
  Evidence for the pathway: by sequence model
Member: Beta-ketoacyl-[acyl-carrier-protein] synthase III, gene fabH (P9515_01641), UniProt A2BUB2, EC 2.3.1.180
  malonyl-[ACP] + acetyl-CoA + H(+) = 3-oxobutanoyl-[ACP] + CO2 + CoA [RHEA:12080]
  Location: Cytoplasm
  Evidence for the pathway: by sequence model

Pathway: fatty acid biosynthesis (lipid metabolism) in Prochlorococcus marinus (strain MIT 9515).
